Leptin-induced pathways
Incendiary Leptin. Patricia Seoane-Collazo, et al. Nutrients. 2020 Feb;12(2):472. PMC7071158, F3

Leptin-induced pathways. The binding of leptin to its receptors (LepR), mainly expressed in the hypothalamus, leads to its dimerization and recruitment and auto-phosphorylation of Janus tyrosine kinase 2 (JAK2). JAK2 subsequently phosphorylates LepR on 3 distinct tyrosine residues (Tyr985, Tyr1077 and Tyr1138), facilitating the binding of Src Homology 2 (SH2) containing molecules. Depending on the phosphorylated tyrosine, different pathways will be activated. Phosphorylation at Tyr985 allows the binding of (i) Suppressor Of Cytokine Signalling 3 (SOCS3) inducing negative feedback to inhibit JAK2 and (ii) SH2 domain protein tyrosine phosphatase 2 (SHP2) to activate Extracellular-signal Regulated Kinase (ERK) pathways. The Tyr1077 permits the phosphorylation and activation of Signal Transducer And Activator of Transcript 5 (STAT5) leading to gene expression changes. Finally, the Tyr1138 allows the phosphorylation of STAT3 altering gene expression and activating SOCS3, reinforcing the negative JAK2 feedback. Furthermore, the leptin pathway is interconnected with the insulin pathway, since JAK2 activation phosphorylates Insulin Receptor (IR) and Substrate (IRS), and subsequently, Phosphatidyl Inositol 3 Kinase (PI3K), protein kinase B (Akt) leading to the activation of Forkhead box protein O1 (FOXO1) and also mammalian Target Of Rapamycin (mTOR)/ribosomal S6 kinase (S6K). Together, all these leptin-activated signalling pathways trigger energy homeostasis gene regulation, mainly consisting in over-transcription of anorexigenic Pro-opiomelanocortin (POMC) and down-transcription of orexigenic Agouti Related Protein (Agrp) and Neuropeptide Y (NPY) neuropeptides, as well as favouring energy expenditure genes, including thermogenic markers.

Automatic matches of the figure's words to Homo sapiens gene names (unchecked): LEPR, JAK2, FOXO1, MTOR, STAT3, SOCS3, AGRP, POMC, NPY
Automatic matches of the figure's words to Mus musculus gene names (unchecked): Lepr, Jak2, Sh2, Foxo1, Mtor, Stat3, Socs3, Agrp, Pomc, Npy
